prunipeptin biosynthetic gene cluster from Streptomyces prunicolor NBRC 13075 (MIBiG BGC0002725)

Organism: Streptomyces prunicolor NBRC 13075 (NCBI taxon 1312234)
Biosynthetic class: ribosomal, RiPP
Locus: NZ_BARF01000025.1, positions 170670-171864. Evidence linking the locus to the compound: Heterologous expression
Annotation: completeness unknown, quality questionable.

Compounds
- prunipeptin: SMILES CC(C)CC(NC(=O)C(N)CCC(=O)O)C(=O)NCC(=O)NC(C(=O)NC(C(=O)NC(C(=O)NC1COC(=O)CC(C(=O)O)NC(=O)C2CC(=O)NCCCCC(NC(=O)C(CO)NC(=O)CNC(=O)C(C)NC(=O)C(C(C)O)NC1=O)C(=O)NC(C(C)O)C(=O)NC(CC1=C[NH]C=N1)C(=O)NC(CC1=CC=CC=C1)C(=O)N2)C(C)O)C(C)O)C(C)O; database ids npatlas:NPA033227

Genes, in cluster order
- tgmA (SPR02S_RS10540, WP_019056920.1; 63 aa, + strand): putative ATP-grasp-modified RiPP
- tgmB (SPR02S_RS10545, WP_019056921.1; 328 aa, + strand): ATP-grasp ribosomal peptide maturase

References: doi:10.1016/j.micres.2020.126669